CHAD signalling
Organism: Mus musculus
Source: CellChatDB v2

Ligand -> receptor pairs (+ joins subunits):
Chad -> Itga2+Itgb1 (ecm-receptor; KEGG: mmu04512)

Ligand-side genes: Chad (Chondroadherin)
Receptor genes: Itga2 (Integrin alpha-2); Itgb1 (Integrin beta-1)